MNXR157799: Transport of GlntyrLeu, Extracellular

Reaction: PMF (MNXM01) [side 1] + Glutaminyl-Tyrosyl-Leucine (MNXM744712) [side 1] = PMF (MNXM01) [side 2] + Glutaminyl-Tyrosyl-Leucine (MNXM744712) [side 2]
Mass and charge balanced. Transport between compartments.
Compounds:
- PMF (MNXM01; mnx:PMF), H, charge 1, SMILES [H+]
- Glutaminyl-Tyrosyl-Leucine (MNXM744712; biggM:glntyrleu), C20H30N4O6, charge 0, SMILES CC(C)C[C@@H](NC(=O)[C@H](CC1=CC=C(O)C=C1)NC(=O)[C@H](N)CCC(N)=O)C(=O)O

The same reaction in each source database:
- BiGG GLNTYRLEUt (Transport of GlntyrLeu, Extracellular): H+ [cytosol] + Glutaminyl-Tyrosyl-Leucine [cytosol] = H+ [extracellular] + Glutaminyl-Tyrosyl-Leucine [extracellular]
